Reaction: 2',4,4',6'-tetrahydroxychalcone (MNXM727324) = (2S)-naringenin (MNXM738152)
Mass and charge balanced.
Compounds:
- 2',4,4',6'-tetrahydroxychalcone (MNXM727324; chebi:15413), C15H12O5, charge 0, SMILES O=C(/C=C/C1=CC=C(O)C=C1)C1=C(O)C=C(O)C=C1O
- (2S)-naringenin (MNXM738152; chebi:17846), C15H12O5, charge 0, SMILES O=C1C[C@@H](C2=CC=C(O)C=C2)OC2=CC(O)=CC(O)=C12

The same reaction in each source database:
- KEGG: Naringenin <=> Naringenin chalcone
- MetaCyc: naringenin chalcone => (2S)-naringenin
- Rhea: 2',4,4',6'-tetrahydroxychalcone = (2S)-naringenin
- ModelSEED: Naringenin = H+ + Isosalipurpol
- ModelSEED: H+ + Isosalipurpol = Naringenin

Names: flavanone lyase (decyclizing); Naringenin chalcone isomerase; R02446; chalcone isomerase; chalcone-flavanone isomerase; APIGNAR-RXN.d
EC numbers: 5.5.1.6 (chalcone isomerase)
Source identifiers: KEGG R02446, MetaCyc APIGNAR-RXN, Rhea 79891, ModelSEED rxn01769, ModelSEED rxn38044
MetaNetX MNXR147667
